augustic acid
Mus musculus, Comparative Toxicogenomics Database, MeSH C525519

Interactions in context:
- augustic acid inhibits the reaction [Tetradecanoylphorbol Acetate results in increased expression of CXCL2 mRNA] (PMID 26513295)
- augustic acid inhibits the reaction [Tetradecanoylphorbol Acetate results in increased expression of IL22 mRNA] (PMID 26513295)
- augustic acid inhibits the reaction [Tetradecanoylphorbol Acetate results in increased phosphorylation of JUN protein] (PMID 26513295)
- augustic acid inhibits the reaction [Tetradecanoylphorbol Acetate results in increased expression of VEGFA mRNA] (PMID 26513295)
